Curated chemical-gene interactions, Comparative Toxicogenomics Database
Organism: Homo sapiens

The compound results in decreased activity of protein:
- UGT1A1, UGT1A10, UGT1A3, UGT1A4, UGT1A6, UGT1A7, UGT1A8, UGT1A9, UGT2B17, UGT2B4 (PMID 29470958)
- CYP1B1 (PMID 16271822)

The compound results in decreased expression of protein:
- NOS2, PTGS2 (PMID 12144868)

The compound results in decreased expression of mRNA:
- PTGS2 (PMID 12144868)
- SREBF1 (PMID 34599948)

The compound analog results in decreased expression of mRNA:
- DCT (PMID 17473463)

The compound analog results in decreased expression of protein:
- DCT (PMID 17473463)

The compound binds to protein:
- PTGDS (PMID 26456343)

The compound analog results in decreased activity of protein:
- TYR (PMID 17473463)

Interactions in context:
- the compound inhibits the reaction [malondialdehyde-low density lipoprotein, human results in decreased expression of ABCA1 protein] (PMID 34599948)
- 2-(4-morpholinyl)-8-phenyl-4H-1-benzopyran-4-one inhibits the reaction [the compound inhibits the reaction [1-Methyl-4-phenylpyridinium results in decreased expression of BCL2 protein]] (PMID 28185818)
- the compound inhibits the reaction [1-Methyl-4-phenylpyridinium results in decreased expression of BCL2 protein] (PMID 28185818)
- 2-(4-morpholinyl)-8-phenyl-4H-1-benzopyran-4-one inhibits the reaction [the compound inhibits the reaction [1-Methyl-4-phenylpyridinium results in increased expression of CASP3 protein modified form]] (PMID 28185818)
- the compound inhibits the reaction [1-Methyl-4-phenylpyridinium results in increased expression of CASP3 protein modified form] (PMID 28185818)
- the compound inhibits the reaction [malondialdehyde-low density lipoprotein, human results in increased expression of CD36 mRNA] (PMID 34599948)
- the compound inhibits the reaction [malondialdehyde-low density lipoprotein, human results in increased expression of CD36 protein] (PMID 34599948)
- CD36 protein inhibits the reaction [the compound inhibits the reaction [malondialdehyde-low density lipoprotein, human results in increased expression of PPARG protein]] (PMID 34599948)
- the compound inhibits the reaction [1-Methyl-4-phenylpyridinium results in increased expression of CDKN1A protein] (PMID 28185818)
- 2-(4-morpholinyl)-8-phenyl-4H-1-benzopyran-4-one inhibits the reaction [the compound inhibits the reaction [1-Methyl-4-phenylpyridinium results in decreased phosphorylation of MAPK1 protein]] (PMID 28185818)
- the compound inhibits the reaction [1-Methyl-4-phenylpyridinium results in decreased phosphorylation of MAPK1 protein] (PMID 28185818)
- 2-(4-morpholinyl)-8-phenyl-4H-1-benzopyran-4-one inhibits the reaction [the compound inhibits the reaction [1-Methyl-4-phenylpyridinium results in decreased phosphorylation of MAPK3 protein]] (PMID 28185818)
- the compound inhibits the reaction [1-Methyl-4-phenylpyridinium results in decreased phosphorylation of MAPK3 protein] (PMID 28185818)
- the compound inhibits the reaction [malondialdehyde-low density lipoprotein, human results in increased expression of PPARG protein] (PMID 34599948)
- [the compound results in decreased expression of PTGS2 protein] which results in decreased chemical synthesis of Dinoprostone (PMID 12144868)
- the compound inhibits the reaction [UGT1A6 protein results in increased glucuronidation of 4-cresol] (PMID 32421801)

Effects on cell and tissue processes:
- 2-(4-morpholinyl)-8-phenyl-4H-1-benzopyran-4-one inhibits the reaction [the compound inhibits the reaction [1-Methyl-4-phenylpyridinium results in decreased activation of protein kinase B activity]], in Neural Stem Cells, Cell Line, Tumor (PMID 28185818)
- the compound inhibits the reaction [1-Methyl-4-phenylpyridinium results in decreased activation of protein kinase B activity], in Neural Stem Cells, Cell Line, Tumor (PMID 28185818)
- the compound inhibits the reaction [1-Methyl-4-phenylpyridinium results in increased apoptotic chromosome condensation], in Neural Stem Cells, Cell Line, Tumor (PMID 28185818)
- the compound results in increased negative regulation of low-density lipoprotein particle clearance, in THP-1 Cells, Macrophages (PMID 34599948)
- the compound inhibits the reaction [1-Methyl-4-phenylpyridinium results in decreased positive regulation of cell population proliferation], in Neural Stem Cells, Cell Line, Tumor (PMID 28185818)
- 2-(4-morpholinyl)-8-phenyl-4H-1-benzopyran-4-one inhibits the reaction [the compound inhibits the reaction [1-Methyl-4-phenylpyridinium results in decreased positive regulation of ERK1 and ERK2 cascade]], in Neural Stem Cells, Cell Line, Tumor (PMID 28185818)
- the compound inhibits the reaction [1-Methyl-4-phenylpyridinium results in decreased positive regulation of ERK1 and ERK2 cascade], in Neural Stem Cells, Cell Line, Tumor (PMID 28185818)
- the compound inhibits the reaction [malondialdehyde-low density lipoprotein, human results in increased positive regulation of lipid storage], in THP-1 Cells, Macrophages (PMID 34599948)
- the compound inhibits the reaction [malondialdehyde-low density lipoprotein, human results in increased positive regulation of lipid storage], in Umbilical Arteries, Muscle, Smooth, Vascular, Myocytes, Smooth Muscle (PMID 34599948)
- CD36 protein inhibits the reaction [the compound inhibits the reaction [malondialdehyde-low density lipoprotein, human results in increased positive regulation of lipid storage]], in Umbilical Arteries, Muscle, Smooth, Vascular, Myocytes, Smooth Muscle (PMID 34599948)
- PPARG protein inhibits the reaction [the compound inhibits the reaction [malondialdehyde-low density lipoprotein, human results in increased positive regulation of lipid storage]], in Umbilical Arteries, Muscle, Smooth, Vascular, Myocytes, Smooth Muscle (PMID 34599948)
- 2-(4-morpholinyl)-8-phenyl-4H-1-benzopyran-4-one inhibits the reaction [the compound inhibits the reaction [1-Methyl-4-phenylpyridinium results in decreased positive regulation of phosphatidylinositol 3-kinase activity]], in Neural Stem Cells, Cell Line, Tumor (PMID 28185818)
- the compound inhibits the reaction [1-Methyl-4-phenylpyridinium results in decreased positive regulation of phosphatidylinositol 3-kinase signaling], in Neural Stem Cells, Cell Line, Tumor (PMID 28185818)
- the compound results in decreased xenobiotic glucuronidation, in Microsomes, Liver (PMID 37797876)
- the compound results in decreased xenobiotic glucuronidation, in Intestines, Microsomes (PMID 37797876)
- [the compound results in decreased xenobiotic glucuronidation] which results in decreased glucuronidation of pectolinarigenin, in Microsomes, Liver (PMID 37797876)
- [the compound results in decreased xenobiotic glucuronidation] which results in decreased glucuronidation of pectolinarigenin, in Intestines, Microsomes (PMID 37797876)

Compound: amentoflavone (MeSH C011164)
